Transferred to 5.6.2.1
EC 5.99.1.2
Class: Isomerases > Other isomerases > Sole sub-subclass for isomerases that do not belong in the other subclasses

[Comment]
  Transferred entry: DNA topoisomerase. Now EC 5.6.2.1, DNA topoisomerase

[History]
  EC 5.99.1.2 created 1984, deleted 2018
